Mir667 (MGI:MGI:3629904)
Organism: Mus musculus
Type: Gene Ontology causal activity model

Annotated activities:
- Mir667 acts causally upstream of or within cellular response to phenylalanine [PMID 26822703]
- Mir667 acts causally upstream of or within long-term synaptic potentiation [PMID 25858512]